A biochemical reaction

Equation:
L-Idonate + NADP+ <=> 5-Dehydro-D-gluconate + NADPH + H+

Compounds:
NADPH (C00005, C21H30N7O17P3)
NADP+ (C00006, C21H29N7O17P3)
H+ (C00080, H)
L-Idonate (C00770, C6H12O7)
5-Dehydro-D-gluconate (C01062, C6H10O7)

Substrate-product pairs:
NADPH / NADP+ (RC00001)
L-Idonate / 5-Dehydro-D-gluconate (RC00089)

This reaction is L-idonate:NADP oxidoreductase.
KEGG reaction R05684

Enzymes:
L-idonate 5-dehydrogenase (EC 1.1.1.264)

Orthologs:
L-idonate 5-dehydrogenase (idnD, K00098): E. coli idnD

Comment:
see R05683 (NADH)

Cross-references:
RHEA: 21179
